31 reactions in ModelSEED biochemistry, ordered through shared intermediates.

1. rxn00260 | L-Aspartate:2-oxoglutarate aminotransferase | 2-Oxoglutarate + L-Aspartate <=> L-Glutamate + Oxaloacetate | EC 2.6.1.1; dG'0 1.1 +/- 0.1 kcal/mol (openTECR)
2. rxn03087 | N-Succinyl-L-2,6-diaminoheptanedioate:2-oxoglutarate amino-transferase | 2-Oxoglutarate + N-Succinyl-L-2,6-diaminopimelate <=> L-Glutamate + N-Succinyl-L-2-amino-6-oxopimelate | EC 2.6.1.17; dG'0 0.1 +/- 0.0 kcal/mol (openTECR)
3. rxn03031 | Succinyl-CoA:2,3,4,5-tetrahydropyridine-2,6-dicarboxylate N-succinyltransferase | H2O + Succinyl-CoA + tetrahydrodipicolinate <=> CoA + N-Succinyl-L-2-amino-6-oxopimelate | EC 2.3.1.117
4. rxn00337 | ATP:L-aspartate 4-phosphotransferase | ATP + L-Aspartate <=> ADP + 4-Phospho-L-aspartate | EC 2.7.2.4; dG'0 4.6 +/- 0.0 kcal/mol (openTECR)
5. rxn01643 | L-Aspartate-4-semialdehyde:NADP+ oxidoreductase (phosphorylating) | NADP + Phosphate + L-Aspartate4-semialdehyde <=> NADPH + H+ + 4-Phospho-L-aspartate | EC 1.2.1.11; dG'0 -2.1 +/- 1.0 kcal/mol (openTECR)
6. rxn00338 | L-aspartate:oxygen oxidoreductase | O2 + L-Aspartate => H2O2 + Iminoaspartate | EC 1.4.3.16
7. rxn02988 | glycerone phosphate:iminosuccinate alkyltransferase (cyclizing) | Glycerone-phosphate + Iminoaspartate => 2 H2O + Phosphate + H+ + Quinolinate | EC 2.5.1.72
8. rxn02402 | Nicotinate-nucleotide:pyrophosphate phosphoribosyltransferase (carboxylating) | CO2 + PPi + Nicotinate ribonucleotide <=> 2 H+ + PRPP + Quinolinate | EC 2.4.2.19
9. rxn01300 | ATP:L-homoserine O-phosphotransferase | ATP + L-Homoserine <=> ADP + H+ + O-Phospho-L-homoserine | EC 2.7.1.39
10. rxn01069 | O-phospho-L-homoserine phosphate-lyase (adding water;L-threonine-forming) | H2O + O-Phospho-L-homoserine => Phosphate + L-Threonine | EC 4.2.3.1, 4.2.99.2; dG'0 -6.9 +/- 0.7 kcal/mol (eQuilibrator)
11. rxn01301 | L-Homoserine:NAD+ oxidoreductase | NAD + L-Homoserine <=> NADH + H+ + L-Aspartate4-semialdehyde | EC 1.1.1.3; dG'0 2.8 +/- 0.0 kcal/mol (openTECR)
12. rxn01644 | L-Aspartate-4-semialdehyde hydro-lyase (adding pyruvate and cyclizing) | Pyruvate + L-Aspartate4-semialdehyde => 2 H2O + H+ + Dihydrodipicolinate | EC 4.2.1.52
13. rxn01302 | L-homoserine:NADP+ oxidoreductase | NADP + L-Homoserine <=> NADPH + H+ + L-Aspartate4-semialdehyde | EC 1.1.1.3; dG'0 3.6 +/- 1.1 kcal/mol (openTECR)
14. rxn40037 | L-aspartate-4-semialdehyde hydro-lyase [adding pyruvate and cyclizing; (2S,4S)-4-hydroxy-2,3,4,5-tetrahydrodipicolinate-forming] | Pyruvate + L-Aspartate4-semialdehyde => H2O + H+ + (2S,4S)-4-Hydroxy-2,3,4,5-tetrahydrodipicolinate | EC 4.3.3.7
15. rxn01304 | Succinyl-CoA:L-homoserine O-succinyltransferase | Succinyl-CoA + L-Homoserine => CoA + O-Succinyl-L-homoserine | EC 2.3.1.46
16. rxn15395 | O-Succinyl-L-homoserine succinate-lyase (adding cysteine) | L-Cysteine + O-Succinyl-L-homoserine => Succinate + H+ + L-Cystathionine | EC 2.5.1.48, 4.2.99.9
17. rxn42332 | unnamed reaction | L-Cystathionine <=> Homocysteine + Dehydroalanine
18. rxn00693 | 5-Methyltetrahydrofolate:L-homocysteine S-methyltransferase | Homocysteine + 5-Methyltetrahydrofolate => L-Methionine + Tetrahydrofolate | EC 2.1.1.13
19. rxn00126 | ATP:L-methionine S-adenosyltransferase | H2O + ATP + L-Methionine => Phosphate + PPi + S-Adenosyl-L-methionine | EC 2.5.1.6
20. rxn01973 | N-Succinyl-LL-2,6-diaminoheptanedioate amidohydrolase | H2O + N-Succinyl-L-2,6-diaminopimelate <=> Succinate + LL-2,6-Diaminopimelate | EC 3.5.1.18
21. rxn01974 | LL-2,6-Diaminoheptanedioate 2-epimerase | LL-2,6-Diaminopimelate <=> meso-2,6-Diaminopimelate | EC 5.1.1.7; dG'0 -0.4 +/- 0.0 kcal/mol (openTECR)
22. rxn00313 | meso-2,6-diaminoheptanedioate carboxy-lyase (L-lysine-forming) | H+ + meso-2,6-Diaminopimelate => CO2 + L-Lysine | EC 4.1.1.20
23. rxn02155 | ATP:nicotinamide-nucleotide adenylyltransferase | ATP + H+ + Nicotinate ribonucleotide <=> PPi + Deamido-NAD | EC 2.7.7.1, 2.7.7.18; dG'0 -2.1 +/- 1.8 kcal/mol (dGPredictor)
24. rxn00138 | deamido-NAD+:ammonia ligase (AMP-forming) | ATP + NH3 + Deamido-NAD <=> NAD + PPi + AMP + H+ | EC 6.3.1.5, 6.3.5.1; dG'0 -4.7 +/- 0.7 kcal/mol (eQuilibrator)
25. rxn19904 | homoserine dehydrogenase | L-Homoserine + NAD-P-OR-NOP <=> H+ + L-Aspartate4-semialdehyde + NADH-P-OR-NOP | EC 1.1.1.3
26. rxn44123 | unnamed reaction | H2O + tetrahydrodipicolinate + NAD-P-OR-NOP <=> H+ + (2S,4S)-4-Hydroxy-2,3,4,5-tetrahydrodipicolinate + NADH-P-OR-NOP | EC 1.17.1.8
27. rxn44493 | unnamed reaction | NH3 + Pyruvate => H2O + 2-iminopropanoate
28. rxn41492 | unnamed reaction | Dehydroalanine <=> 2-iminopropanoate | dG'0 0.0 +/- 0.0 kcal/mol (eQuilibrator)
29. rxn00190 | Deamido-NAD+:L-glutamine amido-ligase (AMP-forming) | H2O + ATP + L-Glutamine + Deamido-NAD <=> NAD + PPi + AMP + L-Glutamate + H+ | EC 6.3.5.1; dG'0 -9.3 +/- 0.8 kcal/mol (eQuilibrator)
30. rxn19900 | tetrahydropteroyltriglutamate methyltransferase | Homocysteine + 5-Methyltetrahydropteroyltri-L-glutamate => L-Methionine + tetrahydropteroyl tri-L-glutamate | EC 2.1.1.14
31. rxn45139 | unnamed reaction | Homocysteine + 5-METHYL-THF-GLU-N <=> L-Methionine + THF-GLU-N | EC 2.1.1.13

These steps belong to the MetaCyc pathway aspartate superpathway.
Contains: L-aspartate biosynthesis; L-aspartate degradation I; L-homoserine biosynthesis; L-lysine biosynthesis I; L-methionine biosynthesis I; L-threonine biosynthesis; NAD de novo biosynthesis I (from aspartate); S-adenosyl-L-methionine biosynthesis; superpathway of L-homoserine and L-methionine biosynthesis; superpathway of L-lysine, L-threonine and L-methionine biosynthesis I; superpathway of L-methionine biosynthesis (transsulfuration); superpathway of L-threonine biosynthesis; superpathway of S-adenosyl-L-methionine biosynthesis